Reaction: [Acetyl-CoA:carbon-dioxide ligase (ADP-forming)] (MNXM1100292) + diphosphate (MNXM11) + AMP (MNXM728294) = Apo-[acetyl-CoA:carbon-dioxide ligase (ADP-forming)] (MNXM1100293) + biotin (MNXM304) + ATP (MNXM3)
Not balanced or not checked.
Compounds:
- [Acetyl-CoA:carbon-dioxide ligase (ADP-forming)] (MNXM1100292; sabiorkM:7488)
- diphosphate (MNXM11; chebi:33019), HO7P2, charge -3, SMILES [H]OP(=O)([O-])OP(=O)([O-])[O-]
- AMP (MNXM728294; chebi:456215), C10H12N5O7P, charge -2, SMILES NC1=NC=NC2=C1N=CN2[C@@H]1O[C@H](COP(=O)([O-])[O-])[C@@H](O)[C@H]1O
- Apo-[acetyl-CoA:carbon-dioxide ligase (ADP-forming)] (MNXM1100293; sabiorkM:7527)
- biotin (MNXM304; chebi:57586), C10H15N2O3S, charge -1, SMILES O=C([O-])CCCC[C@@H]1SC[C@@H]2NC(=O)N[C@@H]21
- ATP (MNXM3; chebi:30616), C10H12N5O13P3, charge -4, SMILES NC1=NC=NC2=C1N=CN2[C@@H]1O[C@H](COP(=O)([O-])OP(=O)([O-])OP(=O)([O-])[O-])[C@@H](O)[C@H]1O

The same reaction in each source database:
- SABIO-RK: ATP + Biotin + Apo-[acetyl-CoA:carbon-dioxide ligase (ADP-forming)] = Diphosphate + AMP + [Acetyl-CoA:carbon-dioxide ligase (ADP-forming)]

Names: biotin--[biotin carboxyl-carrier protein] ligase
EC numbers: 6.3.4.15 (biotin--[biotin carboxyl-carrier protein] ligase)
Source identifiers: SABIO-RK 4235
MetaNetX MNXR173046
